Reaction: FAD + Sorbitol <-> L-Sorbose + FADH2 (SABIO-RK)
Pathways: Fructose and mannose metabolism; Metabolic pathways
KEGG Reaction: R02925